Cnksr3 (MGI:MGI:2674130)
GO-CAM causal activity model. Organism: Mus musculus.

Annotated activities:
- Cnksr3 acts causally upstream of or within positive regulation of sodium ion transmembrane transporter activity [mutant phenotype: PMID 22851176]
- Cnksr3 has no recorded molecular function [no data found: GO_REF:0000015]
Other statements:
- Cnksr3 has no recorded location [no data found: GO_REF:0000015]